Organism: Homo sapiens
Source: DIANA-TarBase

Experimentally supported targets (6):
- FOXA2 (forkhead box A2)
- MYD88 (MYD88 innate immune signal transduction adaptor)
- NIPA1 (NIPA magnesium transporter 1)
- NIPA2 (NIPA magnesium transporter 2)
- SUPT4H1 (SPT4 homolog, DSIF elongation factor subunit)
- ZNF677 (zinc finger protein 677)

microRNA: hsa-miR-3615
